Curated chemical-gene interactions, Comparative Toxicogenomics Database
Organism: Homo sapiens

The compound results in increased activity of protein:
- CASP9 (PMID 38748041)

The compound results in decreased activity of protein:
- ERN1 (PMID 34850538)

Interactions in context:
- the compound inhibits the reaction [benzyloxycarbonylleucyl-leucyl-leucine aldehyde results in increased expression of ADAM17 protein] (PMID 27638906)
- the compound inhibits the reaction [cannabidivarin results in increased activity of CASP8 protein] (PMID 38748041)
- the compound inhibits the reaction [cannabidivarin results in increased activity of CASP9 protein] (PMID 38748041)
- the compound inhibits the reaction [cannabigerol results in increased splicing of FLT1 mRNA] (PMID 38748041)
- the compound inhibits the reaction [surfactin peptide results in increased phosphorylation of MAP3K5 protein] (PMID 34850538)
- the compound inhibits the reaction [surfactin peptide results in increased phosphorylation of MAPK8 protein] (PMID 34850538)
- the compound inhibits the reaction [surfactin peptide results in increased phosphorylation of MAPK9 protein] (PMID 34850538)
- the compound inhibits the reaction [cannabidivarin results in increased expression of PGF mRNA] (PMID 38748041)
- the compound inhibits the reaction [cannabigerol results in increased expression of PGF mRNA] (PMID 38748041)
- the compound inhibits the reaction [cannabidivarin results in increased expression of VEGFA mRNA] (PMID 38748041)
- the compound inhibits the reaction [cannabigerol results in increased expression of VEGFA mRNA] (PMID 38748041)

Effects on cell and tissue processes:
- the compound inhibits the reaction [surfactin peptide results in increased negative regulation of cell population proliferation], in Osteoblasts, Cell Line, Tumor (PMID 34850538)

Compound: 4-methylumbelliferone 8-carbaldehyde (MeSH C000625876)
